Lipoprotein biosynthesis (signal peptide cleavage) in Borreliella burgdorferi (strain ZS7) (Borrelia burgdorferi)

Class: Protein modification

Member: Lipoprotein signal peptidase, gene lspA (BbuZS7_0481), UniProt B7J235, EC 3.4.23.36
  Release of signal peptides from bacterial membrane prolipoproteins. Hydrolyzes -Xaa-Yaa-Zaa-|-(S,diacylglyceryl)Cys-, in which Xaa is hydrophobic (preferably Leu), and Yaa (Ala or Ser) and Zaa (Gly or Ala) have small, neutral side chains.
  Location: Cell inner membrane; Multi-pass membrane protein
  Evidence for the pathway: by sequence model
